Organism: Shewanella sp. (strain W3-18-1)

Sub-pathway: chorismate from D-erythrose 4-phosphate and phosphoenolpyruvate
Step 2 of 7: 3-dehydroquinate synthase, gene aroB (Sputw3181_3846), UniProt A1RPQ6, EC 4.2.3.4
  7-phospho-2-dehydro-3-deoxy-D-arabino-heptonate = 3-dehydroquinate + phosphate [RHEA:21968]
  Cofactors: Co(2+), Zn(2+), NAD(+)
  Location: Cytoplasm
  Evidence for the pathway: by sequence model
Step 3 of 7: 3-dehydroquinate dehydratase, gene aroQ (Sputw3181_0593), UniProt A1RFJ9, EC 4.2.1.10
  3-dehydroquinate = 3-dehydroshikimate + H2O [RHEA:21096]
  Function: Catalyzes a trans-dehydration via an enolate intermediate.
  Evidence for the pathway: by sequence model
Step 4 of 7: Shikimate dehydrogenase (NADP(+)), gene aroE (Sputw3181_0032), UniProt A1RDZ0, EC 1.1.1.25
  shikimate + NADP(+) = 3-dehydroshikimate + NADPH + H(+) [RHEA:17737]
  Evidence for the pathway: by sequence model
Step 5 of 7: Shikimate kinase, gene aroK (Sputw3181_3847), UniProt A1RPQ7, EC 2.7.1.71
  shikimate + ATP = 3-phosphoshikimate + ADP + H(+) [RHEA:13121]
  Cofactors: Mg(2+)
  Location: Cytoplasm
  Evidence for the pathway: by sequence model
Step 6 of 7: 3-phosphoshikimate 1-carboxyvinyltransferase, gene aroA (Sputw3181_1969), UniProt A1RJF8, EC 2.5.1.19
  3-phosphoshikimate + phosphoenolpyruvate => 5-O-(1-carboxyvinyl)-3-phosphoshikimate + phosphate [RHEA:21256]
  Location: Cytoplasm
  Function: Catalyzes the transfer of the enolpyruvyl moiety of phosphoenolpyruvate (PEP) to the 5-hydroxyl of shikimate-3-phosphate (S3P) to produce enolpyruvyl shikimate-3-phosphate and inorganic phosphate.
  Evidence for the pathway: by sequence model
Step 7 of 7: Chorismate synthase, gene aroC (Sputw3181_1557), UniProt A1RIA0, EC 4.2.3.5
  5-O-(1-carboxyvinyl)-3-phosphoshikimate = chorismate + phosphate [RHEA:21020]
  Cofactors: FMNH2
  Function: Catalyzes the anti-1,4-elimination of the C-3 phosphate and the C-6 proR hydrogen from 5-enolpyruvylshikimate-3-phosphate (EPSP) to yield chorismate, which is the branch point compound that serves as the starting substrate for the three terminal pathways of aromatic amino acid biosynthesis. This reaction introduces a second double bond into the aromatic ring system.
  Evidence for the pathway: by sequence model

Pathway: chorismate biosynthesis (metabolic intermediate biosynthesis) in Shewanella sp. (strain W3-18-1).
